Organism: Buchnera aphidicola subsp. Cinara cedri (strain Cc)

Sub-pathway: D-glyceraldehyde 3-phosphate and beta-D-fructose 6-phosphate from D-ribose 5-phosphate and D-xylulose 5-phosphate (non-oxidative stage)
Step 2 of 3: Transaldolase, gene tal (BCc_057), UniProt Q058B4, EC 2.2.1.2
  D-sedoheptulose 7-phosphate + D-glyceraldehyde 3-phosphate = D-erythrose 4-phosphate + beta-D-fructose 6-phosphate [RHEA:17053]
  Location: Cytoplasm
  Function: Transaldolase involved in the non-oxidative phase in the pentose phosphate pathway. Catalyzes the reversible conversion of sedoheptulose-7-phosphate and D-glyceraldehyde 3-phosphate into erythrose-4-phosphate and beta-D-fructose 6-phosphate. Transaldolase is important for the balance of metabolites in the pentose-phosphate pathway.
  Evidence for the pathway: by sequence model

Pathway: pentose phosphate pathway (carbohydrate degradation) in Buchnera aphidicola subsp. Cinara cedri (strain Cc).
